MNXR204222: reaction in the MetaNetX namespace

Reaction: NADH (MNXM10) + 4-Amino-2-methyl-5-phosphomethylpyrimidine (MNXM1560284) + 3 H(+) (MNXM1) + 2 formate (MNXM39) = 5-amino-1-(5-phospho-D-ribosyl)imidazole (MNXM1560556) + NAD(+) (MNXM8) + H2O (WATER)
Mass and charge balanced.
Compounds:
- NADH (MNXM10; chebi:57945), C21H27N7O14P2, charge -2, SMILES NC(=O)C1=CN([C@@H]2O[C@H](COP(=O)([O-])OP(=O)([O-])OC[C@H]3O[C@@H](N4C=NC5=C4N=CN=C5N)[C@H](O)[C@@H]3O)[C@@H](O)[C@H]2O)C=CC1
- 4-Amino-2-methyl-5-phosphomethylpyrimidine (MNXM1560284; vmhM:4ampm), C6H8N3O4P, charge -2, SMILES [H]/N=C1\[N-]C(C)=NC=C1COP(=O)([O-])O
- H(+) (MNXM1; mnx:PROTON), H, charge 1, SMILES [H+]
- formate (MNXM39; chebi:15740), CHO2, charge -1, SMILES [H]C(=O)[O-]
- 5-amino-1-(5-phospho-D-ribosyl)imidazole (MNXM1560556; vmhM:air), C8H12N3O7P, charge -2, SMILES NC1=CN=CN1C1O[C@@H](COP(=O)([O-])[O-])[C@H](O)[C@@H]1O
- NAD(+) (MNXM8; chebi:57540), C21H26N7O14P2, charge -1, SMILES NC(=O)C1=CC=C[N+]([C@@H]2O[C@H](COP(=O)([O-])OP(=O)([O-])OC[C@H]3O[C@@H](N4C=NC5=C4N=CN=C5N)[C@H](O)[C@@H]3O)[C@@H](O)[C@H]2O)=C1
- H2O (WATER; mnx:WATER), H2O, charge 0, SMILES [H]O[H]

The same reaction in each source database:
- VMH AMPMS2: Water + Nicotinamide adenine dinucleotide + 5-amino-1-(5-phospho-D-ribosyl)imidazole => 3 h + Nicotinamide adenine dinucleotide - reduced + 2 Formate + 4-Amino-2-methyl-5-phosphomethylpyrimidine
